Pathway figure: G Protein-Coupled Estrogen Receptor (GPER) in Vascular Pathology and Physiology
Paper: The Role of G Protein-Coupled Estrogen Receptor (GPER) in Vascular Pathology and Physiology. Fujie Xu, et al. Biomolecules. 2023 Sep;13(9):1410. PMC10526873, F2
Automatic matches of the figure's words to Homo sapiens gene names (unchecked): SRC, EGFR, KLF2, MEF2C, RHOA

Caption: GPER-mediated relaxation of VSMCs. Activation of GPER increases intracellular Ca2+ levels through transient receptor potential channel (TRPC) isoforms, leading to the phosphorylation of calmodulin-dependent protein kinase 2 (CaMKKβ), AMP-activated protein kinase (AMPK), and calmodulin-dependent protein kinase II (CaMKIIα), which in turn elevates the expression of eNOS through the activation of histone deacetylase 5 (HDAC5) and the Kruppel-like factor 2 (KLF2) signaling pathway. GPER also enhances the phosphorylation of EGFR by interacting with various proteins around the membrane, such as Src, which further induces the expression of eNOS through ERK5 and muscle cell enhancer 2 peptide C (MEF2C). GPER phosphorylates eNOS through the non-genomic Akt/ERK pathway, which in turn promotes NO production. NO produced in ECs stimulates sGC in VSMCs to produce cGMP, which in turn activates PKG. PKG cooperates with Akt/ERK-dependent PKA and Epac/Rap1 pathways to inhibit RhoA/Rho, thereby causing MLCP activation and Ca2+ channel opening, ultimately leading to VSMC relaxation. EC, endothelial cell; VSMC, vascular smooth muscle cell.
